1-Methyl-4-phenyl-1,2,3,6-tetrahydropyridine
Primates, Comparative Toxicogenomics Database, MeSH D015632

1-Methyl-4-phenyl-1,2,3,6-tetrahydropyridine results in increased expression of protein:
- FOSB (PMID 8714707)

Interactions in context:
- Cabergoline inhibits the reaction [1-Methyl-4-phenyl-1,2,3,6-tetrahydropyridine results in increased expression of FOSB protein] (PMID 8714707)
